cyanidin 3-sambubioside
Rattus norvegicus, Comparative Toxicogenomics Database, MeSH C546691

Interactions in context:
- [cyanidin 3-sambubioside co-treated with Hydrogen Peroxide] affects the localization of NFE2L2 protein (PMID 31412289)
